Candidate Homo sapiens genes, from OCR of the figure and alias matching: MAPK1, MMP7, MAPK3

Caption: Diagram depicting the possible molecular mechanism of radixin in colon cancer cell invasion and migration.
Paper: Radixin Enhances Colon Cancer Cell Invasion by Increasing MMP-7 Production via Rac1-ERK Pathway. Qi-Hong Jiang, et al. ScientificWorldJournal. 2014;2014:340271. PMC4130304, F7
Pathway figure: Diagram depicting the possible molecular mechanism of radixin in colon cancer cell invasion and migration
